# Ectodermal Dysplasia 3, Anhidrotic
Organism: Homo sapiens
Source: DisGeNet, disease

Members (2):
1. EDAR, EDARADD